Equation: cytidine + H2O + H(+) = uridine + NH4(+)
Left side:
- cytidine: CHEBI:17562; formula C9H13N3O5, charge 0; SMILES Nc1ccn([C@@H]2O[C@H](CO)[C@@H](O)[C@H]2O)c(=O)n1
- H2O [water]: CHEBI:15377; formula H2O, charge 0; SMILES O
- H(+) [hydron]: CHEBI:15378; formula H, charge 1; SMILES [H+]
Right side:
- uridine: CHEBI:16704; formula C9H12N2O6, charge 0; SMILES O=c1ccn([C@@H]2O[C@H](CO)[C@@H](O)[C@H]2O)c(=O)[nH]1
- NH4(+) [ammonium]: CHEBI:28938; formula H4N, charge 1; SMILES [NH4+]
Reaction SMILES (left to right): NC1=NC(=O)N([C@@H]2O[C@H](CO)[C@@H](O)[C@H]2O)C=C1.[H]O[H].[H+]>>O=C1C=CN([C@@H]2O[C@H](CO)[C@@H](O)[C@H]2O)C(=O)N1.[H][N+]([H])([H])[H]
Status: approved, chemically balanced.

Enzymes curated in Swiss-Prot (130 proteins, 124 organisms):
- Arabidopsis thaliana (Mouse-ear cress): CDA2 (O65571); CDA1 (O65896; physiological direction left-to-right; experimental; PMID:10024464, PMID:10469156); CDA5 (Q9S7L8); CDA3 (Q9S847); CDA6 (Q9SU86); CDA7 (Q9SU87); CDA8 (Q9XEX4)
- Homo sapiens (Human): CDA (P32320; experimental; PMID:7923172)
- Mycobacterium tuberculosis (strain ATCC 25618 / H37Rv): cdd (P9WPH3; experimental; PMID:20035876)
- Actinobacillus pleuropneumoniae serotype 3 (strain JL03): cdd (B0BQT2; by sequence model)
- Actinobacillus pleuropneumoniae serotype 5b (strain L20): cdd (A3N1Z1; by sequence model)
- Actinobacillus pleuropneumoniae serotype 7 (strain AP76): cdd (B3GYC3; by sequence model)
- Actinobacillus succinogenes (strain ATCC 55618 / DSM 22257 / CCUG 43843 / 130Z): cdd (A6VLF5; by sequence model)
- Aeromonas hydrophila subsp. hydrophila (strain ATCC 7966 / DSM 30187 / BCRC 13018 / CCUG 14551 / JCM 1027 / KCTC 2358 / NCIMB 9240 / NCTC 8049): cdd (A0KJH4; by sequence model)
- Aeromonas salmonicida (strain A449): cdd (A4SNI2; by sequence model)
- Aliivibrio fischeri (strain ATCC 700601 / ES114) (Vibrio fischeri): cdd (Q5E4R6; by sequence model)
- Aliivibrio fischeri (strain MJ11) (Vibrio fischeri): cdd (B5FEN2; by sequence model)
- Bacillus subtilis (strain 168): cdd (P19079)
- Citrobacter koseri (strain ATCC BAA-895 / CDC 4225-83 / SGSC4696): cdd (A8AE87; by sequence model)
- Cronobacter sakazakii (strain ATCC BAA-894) (Enterobacter sakazakii): cdd (A7MLJ4; by sequence model)
- Dictyostelium discoideum (Social amoeba): cda (Q54I82)
- Edwardsiella ictaluri (strain 93-146): cdd (C5BCM4; by sequence model)
- Enterobacter sp. (strain 638): cdd (A4WCI1; by sequence model)
- Erwinia tasmaniensis (strain DSM 17950 / CFBP 7177 / CIP 109463 / NCPPB 4357 / Et1/99): cdd (B2VIF3; by sequence model)
- Escherichia coli (strain 55989 / EAEC): cdd (B7LA09; by sequence model)
- Escherichia coli (strain ATCC 8739 / DSM 1576 / NBRC 3972 / NCIMB 8545 / WDCM 00012 / Crooks): cdd (B1IYC6; by sequence model)
- Escherichia coli (strain K12 / DH10B): cdd (B1X7N2; by sequence model)
- Escherichia coli (strain K12 / MC4100 / BW2952): cdd (C4ZSM3; by sequence model)
- Escherichia coli (strain K12): cdd (P0ABF6; by sequence model)
- Escherichia coli (strain SE11): cdd (B6I8J3; by sequence model)
- Escherichia coli (strain SMS-3-5 / SECEC): cdd (B1LKP0; by sequence model)
- Escherichia coli (strain UTI89 / UPEC): cdd (Q1R9T0; by sequence model)
- Escherichia coli O127:H6 (strain E2348/69 / EPEC): cdd (B7UFF9; by sequence model)
- Escherichia coli O139:H28 (strain E24377A / ETEC): cdd (A7ZNW5; by sequence model)
- Escherichia coli O157:H7: cdd (Q8X648; by sequence model)
- Escherichia coli O157:H7 (strain EC4115 / EHEC): cdd (B5YW75; by sequence model)
- Escherichia coli O17:K52:H18 (strain UMN026 / ExPEC): cdd (B7NCH2; by sequence model)
- Escherichia coli O1:K1 / APEC: cdd (A1AD04; by sequence model)
- Escherichia coli O45:K1 (strain S88 / ExPEC): cdd (B7MF55; by sequence model)
- Escherichia coli O6:H1 (strain CFT073 / ATCC 700928 / UPEC): cdd (Q8FFV3; by sequence model)
- Escherichia coli O6:K15:H31 (strain 536 / UPEC): cdd (Q0TFU8; by sequence model)
- Escherichia coli O7:K1 (strain IAI39 / ExPEC): cdd (B7NMA8; by sequence model)
- Escherichia coli O8 (strain IAI1): cdd (B7M4Y8; by sequence model)
- Escherichia coli O81 (strain ED1a): cdd (B7MXF5; by sequence model)
- Escherichia coli O9:H4 (strain HS): cdd (A8A204; by sequence model)
- Escherichia fergusonii (strain ATCC 35469 / DSM 13698 / CCUG 18766 / IAM 14443 / JCM 21226 / LMG 7866 / NBRC 102419 / NCTC 12128 / CDC 0568-73): cdd (B7LVA3; by sequence model)
- Haemophilus ducreyi (strain 35000HP / ATCC 700724): cdd (Q7VMJ6; by sequence model)
- Haemophilus influenzae (strain 86-028NP): cdd (Q4QK60; by sequence model)
- Haemophilus influenzae (strain ATCC 51907 / DSM 11121 / KW20 / Rd): cdd (P44325; by sequence model)
- Haemophilus influenzae (strain PittEE): cdd (A5UBV9; by sequence model)
- Haemophilus influenzae (strain PittGG): cdd (A5UEI7; by sequence model)
- Halalkalibacterium halodurans (strain ATCC BAA-125 / DSM 18197 / FERM 7344 / JCM 9153 / C-125) (Bacillus halodurans): cdd (Q9KD53)
- Histophilus somni (strain 129Pt) (Haemophilus somnus): cdd (Q0I4X6; by sequence model)
- Histophilus somni (strain 2336) (Haemophilus somnus): cdd (B0USP2; by sequence model)
- Klebsiella pneumoniae subsp. pneumoniae (strain ATCC 700721 / MGH 78578): cdd (A6TBN1; by sequence model)
- Klebsiella variicola (strain 342) (Klebsiella pneumoniae): cdd (B5XP65; by sequence model)
- Mannheimia succiniciproducens (strain KCTC 0769BP / MBEL55E): cdd (Q65RG8; by sequence model)
- Mus musculus (Mouse): Cda (P56389)
- Mycobacterium tuberculosis (strain CDC 1551 / Oshkosh): cdd (P9WPH2)
- Mycoplasmoides genitalium (strain ATCC 33530 / DSM 19775 / NCTC 10195 / G37) (Mycoplasma genitalium): cdd (P47298)
- Mycoplasmoides pirum (Mycoplasma pirum): cdd (P47718)
- Mycoplasmoides pneumoniae (strain ATCC 29342 / M129 / Subtype 1) (Mycoplasma pneumoniae): cdd (P75051)
- Pasteurella multocida (strain Pm70): cdd (Q9CP11; by sequence model)
- Pectobacterium atrosepticum (strain SCRI 1043 / ATCC BAA-672) (Erwinia carotovora subsp. atroseptica): cdd (Q6D3B4; by sequence model)
- Pectobacterium carotovorum subsp. carotovorum (strain PC1): cdd (C6DDS7; by sequence model)
- Photobacterium profundum (strain SS9): cdd (Q6LRI0; by sequence model)
- Photorhabdus laumondii subsp. laumondii (strain DSM 15139 / CIP 105565 / TT01) (Photorhabdus luminescens subsp. laumondii): cdd (Q7N6K3; by sequence model)
- Proteus mirabilis (strain HI4320): cdd (B4ESY3; by sequence model)
- Pseudoalteromonas translucida (strain TAC 125): cdd (Q3IBX5; by sequence model)
- Saccharomyces cerevisiae (strain ATCC 204508 / S288c) (Baker's yeast): CDD1 (Q06549)
- Salmonella agona (strain SL483): cdd (B5EYN3; by sequence model)
- Salmonella arizonae (strain ATCC BAA-731 / CDC346-86 / RSK2980): cdd (A9MKS5; by sequence model)
- Salmonella choleraesuis (strain SC-B67): cdd (Q57MF5; by sequence model)
- Salmonella dublin (strain CT_02021853): cdd (B5FMZ9; by sequence model)
- Salmonella enteritidis PT4 (strain P125109): cdd (B5R153; by sequence model)
- Salmonella gallinarum (strain 287/91 / NCTC 13346): cdd (B5RC22; by sequence model)
- Salmonella heidelberg (strain SL476): cdd (B4TAK5; by sequence model)
- Salmonella newport (strain SL254): cdd (B4SY15; by sequence model)
- Salmonella paratyphi A (strain AKU_12601): cdd (B5BE52; by sequence model)
- Salmonella paratyphi A (strain ATCC 9150 / SARB42): cdd (Q5PE68; by sequence model)
- Salmonella paratyphi B (strain ATCC BAA-1250 / SPB7): cdd (A9N6L3; by sequence model)
- Salmonella paratyphi C (strain RKS4594): cdd (C0Q0V4; by sequence model)
- Salmonella schwarzengrund (strain CVM19633): cdd (B4TNP0; by sequence model)
- Salmonella typhi: cdd (Q8Z5A8; by sequence model)
- Salmonella typhimurium (strain LT2 / SGSC1412 / ATCC 700720): cdd (Q8ZNM0; by sequence model)
- Schizosaccharomyces pombe (strain 972 / ATCC 24843) (Fission yeast): pcd1 (Q09190)
- Serratia proteamaculans (strain 568): cdd (A8GC32; by sequence model)
- Shewanella amazonensis (strain ATCC BAA-1098 / SB2B): cdd (A1S723; by sequence model)
- Shewanella baltica (strain OS155 / ATCC BAA-1091): cdd (A3D392; by sequence model)
- Shewanella baltica (strain OS185): cdd (A6WLY5; by sequence model)
- Shewanella baltica (strain OS195): cdd (A9KXF0; by sequence model)
- Shewanella baltica (strain OS223): cdd (B8EF35; by sequence model)
- Shewanella frigidimarina (strain NCIMB 400): cdd (Q083S7; by sequence model)
- Shewanella halifaxensis (strain HAW-EB4): cdd (B0TQV3; by sequence model)
- Shewanella loihica (strain ATCC BAA-1088 / PV-4): cdd (A3QDC9; by sequence model)
- Shewanella oneidensis (strain ATCC 700550 / JCM 31522 / CIP 106686 / LMG 19005 / NCIMB 14063 / MR-1): cdd (Q8EDG1; by sequence model)
- Shewanella pealeana (strain ATCC 700345 / ANG-SQ1): cdd (A8H5H1; by sequence model)
- Shewanella piezotolerans (strain WP3 / JCM 13877): cdd (B8CR83; by sequence model)
- Shewanella putrefaciens (strain CN-32 / ATCC BAA-453): cdd (A4Y5R0; by sequence model)
- Shewanella sediminis (strain HAW-EB3): cdd (A8FWK2; by sequence model)
- Shewanella sp. (strain ANA-3): cdd (A0KYD1; by sequence model)
- Shewanella sp. (strain MR-4): cdd (Q0HHI5; by sequence model)
- Shewanella sp. (strain MR-7): cdd (Q0HTT9; by sequence model)
- Shewanella sp. (strain W3-18-1): cdd (A1RL10; by sequence model)
- Shewanella woodyi (strain ATCC 51908 / MS32): cdd (B1KRC5; by sequence model)
- Shigella boydii serotype 18 (strain CDC 3083-94 / BS512): cdd (B2TVV2; by sequence model)
- Shigella boydii serotype 4 (strain Sb227): cdd (Q322V3; by sequence model)
- Shigella dysenteriae serotype 1 (strain Sd197): cdd (Q32EM3; by sequence model)
- Shigella flexneri: cdd (P0ABF7; by sequence model)
- Shigella flexneri serotype 5b (strain 8401): cdd (Q0T2Y0; by sequence model)
- Shigella sonnei (strain Ss046): cdd (Q3Z062; by sequence model)
- Sodalis glossinidius (strain morsitans): cdd (Q2NUD2; by sequence model)
- Sporosarcina psychrophila (Bacillus psychrophilus): cdd (Q9S3M0)
- Vibrio atlanticus (strain LGP32) (Vibrio splendidus (strain Mel32)): cdd (B7VPF1; by sequence model)
- Vibrio campbellii (strain ATCC BAA-1116): cdd (A7MVH6; by sequence model)
- Vibrio cholerae serotype O1 (strain ATCC 39315 / El Tor Inaba N16961): cdd (Q9KSM5; by sequence model)
- Vibrio cholerae serotype O1 (strain ATCC 39541 / Classical Ogawa 395 / O395): cdd (A5F1V7; by sequence model)
- Vibrio cholerae serotype O1 (strain M66-2): cdd (C3LLS7; by sequence model)
- Vibrio parahaemolyticus serotype O3:K6 (strain RIMD 2210633): cdd (Q87Q52; by sequence model)
- Vibrio vulnificus (strain CMCP6): cdd (Q8DA31; by sequence model)
- Vibrio vulnificus (strain YJ016): cdd (Q7MK48; by sequence model)
- Yersinia pestis: cdd (Q8ZG08; by sequence model)
- Yersinia pestis (strain Pestoides F): cdd (A4TKN7; by sequence model)
- Yersinia pestis bv. Antiqua (strain Angola): cdd (A9R1B9; by sequence model)
- Yersinia pestis bv. Antiqua (strain Antiqua): cdd (Q1C9U7; by sequence model)
- Yersinia pestis bv. Antiqua (strain Nepal516): cdd (Q1CGT5; by sequence model)
- Yersinia pseudotuberculosis serotype I (strain IP32953): cdd (Q66C79; by sequence model)
- Yersinia pseudotuberculosis serotype IB (strain PB1/+): cdd (B2JZJ6; by sequence model)
- Yersinia pseudotuberculosis serotype O:1b (strain IP 31758): cdd (A7FJK3; by sequence model)
- Yersinia pseudotuberculosis serotype O:3 (strain YPIII): cdd (B1JPZ5; by sequence model)

Literature: PMID:2526291, PMID:10024464, PMID:7923172, PMID:9125497

Enzyme classification: EC 3.5.4.5, cytidine deaminase
Gene Ontology function: GO:0004126 cytidine deaminase activity
Cross-references: EcoCyc CYTIDEAM2-RXN; MetaCyc CYTIDEAM2-RXN; M-CSA M0097; Reactome R-HSA-73608.6; KEGG R01878
Rhea entry RHEA:16069.
